Drug group: Halogenated hydrocarbons
KEGG drug group DG01994

Class:
- Neuropsychiatric agent
- DG02030  Anesthetics
- DG02027  General anesthetics
- DG02028  Inhalational anaesthetics

Members:
- D00542  Halothane (JP18/USP/INN)
- D00543  Enflurane (JP18/USP/INN)
- D00545  Isoflurane (JP18/USP/INN)  <JP/US>
- D00546  Desflurane (JAN/USP/INN)  <JP/US>
- D00547  Sevoflurane (JP18/USAN/INN)  <JP/US>
- D00544  Methoxyflurane (USP/INN)
- D02812  Aliflurane (USAN/INN)
- D04237  Fluroxene (USAN)
- D05208  Norflurane (USAN/INN)
- D05745  Roflurane (USAN/INN)
- D06055  Teflurane (USAN/INN)
